Overview of protein modification by the ubiquitin and the proteasome system
On to the road to degradation: atherosclerosis and the proteasome. Joerg Herrmann, et al. Cardiovasc Res. 2010 Jan 15;85(2):291-302. PMC2797451, F1

Overview of protein modification by the ubiquitin and the proteasome system. Ubiquitin is activated, transferred, and conjugated to a target protein by the action of E1, E2, and E3 enzymes. This process is balanced by the action of de-conjugating enzymes. Modified proteins can undergo degradation via the endosome/multi-vesicular body (MVB)/lysosome pathway or via the 26S proteasome with and without adaptor proteins. Functional activation [e.g. IκB kinase (IKK) via ubiquitination of its regulatory subunit NEMO or associates] or translocation (e.g. polyubiquitination of p53) can be other consequences. Proteins, modified by ubiquitin or the ubiquitin-like (UBL) modifiers NEDD8 or FAT10, are ‘escorted’ to the 26S proteasome by ubiquitin-domain proteins. As for ubiquitinated proteins, the escort process can be supported by E4 enzymes, which extend the ubiquitin chain by a few more ubiquitin molecules. This allows binding of adaptor proteins such as Rad23, whose UBL domain is recognized by the leucine-rich repeat (LRR)-like domain of the Rpn1/S2 subunit of the 19S proteasome. Besides substrate binding, the 19S complex facilitates deubiquitination and unfolding of the target protein by virtue of its ATPase activity as well as opening of the proteolytic tunnel of the 20S proteasome, which is formed by four stacked rings (two outer α-rings and two inner β-rings), each with seven subunits. Conformational changes of the gating structures of the outer α-rings, namely the N-terminal ends of the α2-, α3-, and α4-subunits, allow this opening into the inner proteolytic chamber. The subunits of the regulatory α-rings are paired over their numerically corresponding β-subunits. On the other hand, the subunits on the inner two β-rings are aligned counter to each other such that the β1 subunit of one ring lies above the β7 unit of the other ring. This orientation allows a staggered spatial distribution of the N-terminal threonin residues of the active centres of the β1-, β2-, and β5-subunits for caspase-like, trypsin-like, and chymotrypsin-like activity, respectively (matches ascending order of significance for cell viability with the β5-subunit as the most important). These proteolytic activities degrade target proteins into oligopeptidic products, which are 8–12 amino acids in length on average and are processed further by proteases. In addition to operating in conjunction with the 19S complex as the 26S proteasome, the 20S proteasome can function independently. In this mode, hydrophobic structures of misfolded or (oxidatively) damaged proteins rather than regulatory subunits induce conformational changes of the gatekeeper α-subunits and gain access into the proteolytic tunnel. Further details regarding the proteasomal system are provided elsewhere.
